Compound: Transferrin[Fe(II)]2
KEGG compound C03029

Reactions:
  Transferrin[Fe(II)]2 + NAD+ + H+ <=> Transferrin[Fe(III)]2 + NADH (R04123, EC 1.16.1.2)
  Transferrin[Fe(II)]2 <=> Apotransferrin + 2 Fe2+ (R04124)

Pathways:
  Porphyrin metabolism (map00860)

Cross-references:
  PubChem: 5934
